MNXR171039: reaction in the MetaNetX namespace

Reaction: (7Z,10Z,13Z,16Z)-docosatetraenoate (MNXM1108185) + H(+) (MNXM1) + glycerol (MNXM89612) = 1-(7Z,10Z,13Z,16Z-docosatetraenoyl)-glycerol (MNXM746746) + H2O (WATER)
Mass and charge balanced.
Compounds:
- (7Z,10Z,13Z,16Z)-docosatetraenoate (MNXM1108185; chebi:77225), C22H35O2, charge -1, SMILES CCCCC/C=C\C/C=C\C/C=C\C/C=C\CCCCCC(=O)[O-]
- H(+) (MNXM1; mnx:PROTON), H, charge 1, SMILES [H+]
- glycerol (MNXM89612; chebi:17754), C3H8O3, charge 0, SMILES OCC(O)CO
- 1-(7Z,10Z,13Z,16Z-docosatetraenoyl)-glycerol (MNXM746746; chebi:142499), C25H42O4, charge 0, SMILES CCCCC/C=C\C/C=C\C/C=C\C/C=C\CCCCCC(=O)OCC(O)CO
- H2O (WATER; mnx:WATER), H2O, charge 0, SMILES [H]O[H]

The same reaction in each source database:
- Rhea 58088: 1-(7Z,10Z,13Z,16Z-docosatetraenoyl)-glycerol + H2O = (7Z,10Z,13Z,16Z)-docosatetraenoate + glycerol + H(+)
